ALKBH7 (Homo sapiens): relations recorded in Comparative Toxicogenomics Database
Pathway Commons computed the links between genes from records about chemicals. Many just mean that two genes share a chemical or a treatment in the cited papers.

ALKBH7 has its state changed by AQP7 [PMID 11972053, 32406909]; AQP9 [PMID 11972053, 19341753, 32406909]; AS3MT [PMID 28537708, 32406909]; CTSL [PMID 23968587, 32406909]; GSTO1 [PMID 16930657, 32406909]; PNP [PMID 12928150, 19248796, 32406909]; SLCO1B1 [PMID 16479312, 32406909].
ALKBH7 is affected by 17beta-estradiol [PMID 23019147, 31614463]; 2,3,7,8-tetrachlorodibenzodioxine [PMID 21570461, 22574217]; Arsenic [PMID 25304211]; Lactic Acid [PMID 30851411]; aflatoxin B1 [PMID 22100608]; arsenite(3-) [PMID 32406909]; benzo[a]pyrene [PMID 27195522, 27901495, 32234424]; bisphenol F [PMID 31601247]; cisplatin [PMID 27392435]; coumestrol [PMID 19167446]; ivermectin [PMID 32959892]; lead(0) [PMID 19921347]; nickel atom [PMID 24768652, 25583101]; niclosamide [PMID 36318118]; ozone [PMID 35430440]; quercitrin [PMID 25193878]; temozolomide [PMID 31758290]; valproic acid [PMID 23179753, 25979313, 28001369, 29154799].
ALKBH7 is in a complex with G3BP1.